A tailoring enzyme of natural product biosynthesis.

Organism: Streptomyces viridochromogenes Tue57
Cluster: avilamycin A, avilamycin C (MIBiG BGC0000026)
Cofactors: SAM

Reaction 1: methylation. methylation of the hydroxyl group at position 4 of the D-fucose moiety
  COC[C@H]1O[C@@H](O[C@@H]2OC[C@@H]3O[C@]4(O[C@H]3[C@H]2OC(=O)C(C)C)O[C@H](C)[C@@](O)(C(C)=O)C2OCOC24)[C@@H](OC)[C@@H](O)[C@@H]1O[C@@H]1O[C@H](C)[C@H](O)[C@H](O[C@H]2C[C@@]3(C)OC4(C[C@H](O)[C@H](O[C@H]5C[C@@H](O)[C@H](OC(=O)c6c(C)c(Cl)c(O)c(Cl)c6OC)[C@@H](C)O5)[C@@H](C)O4)O[C@@H]3[C@@H](C)O2)[C@H]1O => COC[C@H]1O[C@@H](O[C@@H]2OC[C@@H]3O[C@]4(O[C@H]3[C@H]2OC(=O)C(C)C)O[C@H](C)[C@@](O)(C(C)=O)C2OCOC24)[C@@H](OC)[C@@H](O)[C@@H]1O[C@@H]1O[C@H](C)[C@H](OC)[C@H](O[C@H]2C[C@@]3(C)OC4(C[C@H](O)[C@H](O[C@H]5C[C@@H](O)[C@H](OC(=O)c6c(C)c(Cl)c(O)c(Cl)c6OC)[C@@H](C)O5)[C@@H](C)O4)O[C@@H]3[C@@H](C)O2)[C@H]1O
  reaction SMARTS: [#6:1]-[#8:2]-[#6:3]\[#6@@:4]1-[#6@@:41](/[#8:42]/[#6@:43]2-[#6@:93](\[#8:94])-[#6@@:49](/[#8:50]\[#6@@:51]3-[#8:92]-[#6@:90](\[#6:91])-[#6@@:89]4-[#6@@:53](-[#8:55]-[#6:56]5(-[#8:88]/4)-[#8:87]-[#6@:85](\[#6:86])-[#6@@:60](/[#8:61]\[#6@@:62]4-[#8:84]-[#6@:82](\[#6:83])-[#6@@:66](/[#8:67]-[#6:68](-[#6:70]6:[#6:79](-[#8:80]-[#6:81]):[#6:77](-[Cl:78]):[#6:75](-[#8:76]):[#6:73](-[Cl:74]):[#6:71]:6-[#6:72])=[#8:69])-[#6@:64](\[#8:65])-[#6:63]-4)-[#6@@:58](/[#8:59])-[#6:57]-5)(/[#6:54])-[#6:52]-3)-[#6@@:47](/[#8:48])-[#6@@:45](/[#6:46])-[#8:44]-2)-[#6@:39](\[#8:40])-[#6@:36](\[#8:37]-[#6:38])-[#6@:6](\[#8:7]/[#6@:8]2-[#6@:16](\[#8:17]-[#6:18](-[#6:20](-[#6:22])-[#6:21])=[#8:19])-[#6@:15]3-[#6@@:11](-[#8:12]/[#6@:13]4(-[#6:35]5-[#6:31](-[#8:32]-[#6:33]-[#8:34]-5)-[#6@@:26](-[#6:28](=[#8:30])-[#6:29])(/[#8:27])-[#6@@:24](/[#6:25])-[#8:23]-4)-[#8:14]\3)/[#6:10]-[#8:9]-2)-[#8:5]-1>>[#6:1]-[#8:2]-[#6:3]\[#6@@:4]1-[#6@@:41](/[#8:42]/[#6@:43]2-[#6@:93](\[#8:94])-[#6@@:49](/[#8:50]\[#6@@:51]3-[#8:92]-[#6@:90](\[#6:91])-[#6@@:89]4-[#6@@:53](-[#8:55]-[#6:56]5(-[#8:88]/4)-[#8:87]-[#6@:85](\[#6:86])-[#6@@:60](/[#8:61]\[#6@@:62]4-[#8:84]-[#6@:82](\[#6:83])-[#6@@:66](/[#8:67]-[#6:68](-[#6:70]6:[#6:79](-[#8:80]-[#6:81]):[#6:77](-[Cl:78]):[#6:75](-[#8:76]):[#6:73](-[Cl:74]):[#6:71]:6-[#6:72])=[#8:69])-[#6@:64](\[#8:65])-[#6:63]-4)-[#6@@:58](/[#8:59])-[#6:57]-5)(/[#6:54])-[#6:52]-3)-[#6@@:47](/[#8:48]-[#6])-[#6@@:45](/[#6:46])-[#8:44]-2)-[#6@:39](\[#8:40])-[#6@:36](\[#8:37]-[#6:38])-[#6@:6](\[#8:7]/[#6@:8]2-[#6@:16](\[#8:17]-[#6:18](-[#6:20](-[#6:21])-[#6:22])=[#8:19])-[#6@:15]3-[#6@@:11](-[#8:12]/[#6@:13]4(-[#6:35]5-[#6:31](-[#8:32]-[#6:33]-[#8:34]-5)-[#6@@:26](-[#6:28](=[#8:30])-[#6:29])(/[#8:27])-[#6@@:24](/[#6:25])-[#8:23]-4)-[#8:14]\3)/[#6:10]-[#8:9]-2)-[#8:5]-1
  evidence: Knock-out studies; doi:10.1016/j.chembiol.2004.08.016, doi:10.1016/S1074-5521(01)00040-0

References: doi:10.1016/j.chembiol.2004.08.016, doi:10.1016/S1074-5521(01)00040-0

The enzyme is AviG5, O-methyltransferase (MITE MITE0000004; uniprot Q93KW5, genpept AAK83180.1).